Organism: Homo sapiens
Source: HGNC, mainclass

Members (4):
VPS50, VPS51, VPS52, VPS53

Category: Endosome-associated recycling protein (EARP) complex